mucin
Organism: Homo sapiens
Source: OmniPath, functional category of intercellular communication
Parent category: ecm

Members (25):
1. CSPG4, EMCN, FREM1, FREM2, FREM3, GPC6, LGALS1, MUC1, MUC12, MUC13, MUC15, MUC16, MUC17, MUC19, MUC2, MUC20, MUC21, MUC22, MUC3A, MUC4, MUC5AC, MUC5B, MUC6, MUC7, SFTPD